Curated chemical-gene interactions, Comparative Toxicogenomics Database (part 1 of 2)
Organism: Homo sapiens

The compound results in decreased expression of mRNA:
- ACTB, ACVR2B, ADAM17, AIFM1, AKT1, ANAPC1, ANAPC13, ANAPC5, ANGPT1, APAF1, APEX2, ARRB1, BAMBI, BID, BIRC2, BMP5, BMPR1A, BMPR1B, BNIP3, BRAP, BRCA1, CACNA1D, CALM2, CALM3, CAPN1, CASP2, CCNA2, CCNE1, CCNE2, CD14, CDC25A, CDC45, CDC6, CDC7, CDK2, CDK4, CHD8, CHEK1, CREB1, CREB3L2, CREB5, CTBP2, CTNNB1, CTSC, CTSD, CTSL, CUL1, CUL4A, CXXC4, DAAM1, DFFA, DKK1, DUSP10, DUSP16, DUSP2, DUSP6, E2F1, E2F3, E2F4, EGFR, ELK4, EP300, ERCC8, ESPL1, EXO1, FAM162A, FEN1, FLNA, FLNB, FN1, FOS, FZD3, FZD4, FZD6, G6PC3, GNA12, GNB4, GRB2, GRK3, GTF2H2C, GTF2H3, GYS1, HDAC1, HGF, HMGB1, HSP90AA1, IFNAR1, IFNAR2, IFNGR1, IL13RA2, IL15, IL22RA2, IL23R, IL4R, IL6R, INHBA, INHBB, INVS, IRS1, ITGA2, ITGA3, ITGA5, ITGAV, ITGB1, ITGB5, ITGB6, ITPR1, KDR, LEPR, LIFR, LMNB1, LPAR3, LRP6, LTBP1, MAML1, MAP2K1, MAP2K3, MAP2K4, MAP2K6, MAP3K13, MAP3K3, MAP4K3, MAPK13, MAPKAPK2, MBD4, MCL1, MCM2, MCM3, MCM4, MCM5, MCM6, MCM7, MDM2, MECOM, MLH3, MSH2, MTOR, NCSTN, NEIL3, NRAS, OGG1, ORC1, OSMR, PARP1, PCNA, PDPK1, PGK1, PIAS2, PIK3R1, PIK3R3 (PMID 31295307)
- PKN2, PLCB1, POLD3, POLE, POLE2, PPP2R1A, PPP2R1B, PPP3CA, PPP3CC, PPP5C, PRKAA2, PRKACA, PRKDC, PRLR, PSEN2, PTPN11, RAB5C, RASAL2, RASGRP1, RBL1, RBPJ, RELA, RFC2, RFC3, RFC4, RFC5, RIPK1, RPA1, RPA2, RPS6KB1, RPTOR, RUVBL1, SENP2, SGK1, SGK3, SHC4, SKP2, SMAD1, SMAD3, SMC1A, SMC1B, SOCS2, SOCS4, SOCS5, SOS1, SPOP, STAT3, SYK, SYNGAP1, TAOK2, TBK1, TBL1XR1, TFDP1, TGFBR1, TGFBR2, THBS1, THBS3, THEM4, TIAM1, TNFRSF10B, TNFRSF1A, TNFSF10, TRAF6, TUBA1A, TUBA1B, TUBA1C, UNG, VANGL1, YWHAB, YWHAQ (PMID 31295307)
- AAK1, ALDH1A3, CCIN, CHIC1, DXO, EFNA1, LIPH, MIR3662, MYB, PRICKLE2-AS3, RNA5SP303, RNU6-1024P, RNU6-611P, RNU6-667P, RNU6-998P, RNU7-113P, RNU7-134P, RNU7-141P, RNU7-172P, SEMA5A, SNORD20, TGFB1, TNXB (PMID 28711546)
- ATP6V0A2, GRIN1, LPO, NFE2L2, NFKB1, OLIG2, SLC6A4 (PMID 34748853)
- CD63, CXCL12, EGR1, RACK1, SLC25A3 (PMID 17984146)
- BCL2, GAP43, TUBB3 (PMID 31874349)
- CDKN2A, TP53 (PMID 31751608)
- CYP19A1 (PMID 15929894)
- IL6 (PMID 37047296)

The compound results in increased expression of mRNA:
- ACVR1, ACVR2B, ANGPT1, ARF6, ATF4, BAX, BRAP, CAMK2D, CDC25B, CDK7, CDKN1A, CDKN1B, CIRSR, CRTC2, DDIT3, DDIT4, DLL1, DTX3, DUSP2, DVL2, DVL3, EFNA1, ERCC5, ERN1, ETS2, FAS, FGF13, FOXO3, GAB2, GADD45A, GADD45B, GADD45G, HES1, HGF, HSPA1A, HSPA1B, HSPA6, HSPA8, ID2, IFNA21, IFNA4, IL15, ITPR1, JUN, JUND, KIT, LAMTOR3, LIF, LIG3, LPAR3, MAP2K3, MAPK3, MAPK8IP3, MCL1, MECOM, MKNK2, NFKB2, NOTCH1, PAK1, PDGFA, PIM1, PLA2G4C, PLD1, PMAIP1, POLL, PPM1A, PSEN2, RAB5B, RALA, RALB, RASA3, RASA4, RASA4B, RASAL2, RRAS, SIAH1, SNW1, SP1, SYNGAP1, TGIF1, TGIF2, TNFRSF10B, TNFRSF10C, TSC1, VEGFA (PMID 31295307)
- ABL1, APAF1, APP, ATG12, ATG3, ATG5, BCL2A1, BIRC2, CAMK2A, CAMK2B, CASP1, CASP3, CASP6, CASP7, CASP9, CD40, CD40LG, CFLAR, CTSB, CYLD, DENND4A, EIF5B, FOXI1, GALNT5, HSPBAP1, IFNG, IGF1, IL6, INS, IRGM, KCNIP1, MACO1, MAPK8, NFKB1, NOL3, OR10J3, PARP2, PIK3C3, RAB25, RPS6KB1, S100A7A, SNCA, SYCP2, TNF, TNFRSF11B, TP53, WNT3A, WNT5A, WNT7A, XIAP (PMID 31874349)
- ABHD2, ALG9, CD44, CRTAP, CXCL12, GREB1, MIR3074, MIR501, MIR532, MIR99A, MYB, MYB-AS1, PDE11A, PGR, PTPRS, RN7SKP56, RNU4-38P, RNU4-60P, RNU6-1004P, RNU6-1258P, RNU6-306P, SNORA5A, SNORA70B, SNORD59B, STC1 (PMID 28711546)
- ARF4, ATP9A, BCL2L1, C2, DUSP11, EPB41L2, GATA4, INPP1, ITGAE, PFN2, PIK3R3, PPP3CB, SMAD4, TIMP3, TRAF4 (PMID 17984146)
- DKK1, GFAP, HES5, MAP2, NES, TUBB3 (PMID 35485992)
- ANXA1, CDH1, GAS5, GSTM3, TGFB1 (PMID 37047296)
- FABP1, HMOX1, KEAP1, NFE2L2 (PMID 36625791)
- DNMT1, DNMT3A, HDAC3 (PMID 33803994)
- BCL2, CCND1 (PMID 31751608)
- CCL2 (PMID 38763501)
- ESR1 (PMID 29890199)
- OGG1 (PMID 29359425)

The compound results in increased expression of protein:
- BCL2, CCND1, CCNE1, CDK2, CDK4, CDK6, S100A6, S100A9 (PMID 24073338)
- CDKN1A, GFAP, MAP2, NES, TUBB3 (PMID 35485992)
- BAD, BAX, GRIN1 (PMID 30907447)
- CCNB1, KDR (PMID 29890199)
- ESR1, ESR2 (PMID 23756170)
- CAT (PMID 24999230)
- OGG1 (PMID 29359425)
- SLC2A1 (PMID 30605748)

The compound affects the methylation of gene:
- B3GNT2, CEP68, CHMP1A, COQ7, ENTPD8, GTPBP4, HAVCR2, HM13, KCP, MAP2K4, NOL7, NSMCE4A, PEX26, QARS1, SF3B2, SYNPO2, UBE2W, VMO1 (PMID 35377194)

The compound affects the expression of mRNA:
- CCND1, DUSP1, DUSP4, DUSP5, DUSP8, ITPR3, MYC (PMID 31295307)
- AHR, AR, ESR1, ESR2, PGR (PMID 35457321)
- DCX, PAX6 (PMID 35485992)

The compound results in decreased expression of protein:
- APAF1, BAX, CASP3, CASP9, SOD1 (PMID 24073338)
- BCL2, BCL2L1 (PMID 30907447)
- CLDN5, OCLN (PMID 30605748)
- CD86 (PMID 32006680)

The compound binds to protein:
- DDC, GAD1, GAD2, HDC (PMID 35151785)
- ALB (PMID 18035550)
- CYP19A1 (PMID 15929894)

The compound affects the methylation of promoter:
- ABAT, ERCC8, KCNA6, MSH4, NDUFAF2 (PMID 35377194)

The compound results in decreased activity of protein:
- AR (PMID 19539684)
- BCHE (PMID 31836050)
- CYP19A1 (PMID 15929894)
- CYP2C9 (PMID 20183062)

The compound results in increased activity of protein:
- CASP3, CASP7 (PMID 19105591)
- ESR1 (PMID 28711546)
- NOTCH1 (PMID 35485992)

The compound results in increased phosphorylation of protein:
- MAPK1, MAPK3 (PMID 29890199)

The compound results in decreased cleavage of protein:
- CASP3 (PMID 35485992)

The compound results in increased cleavage of protein:
- CASP3 (PMID 30907447)

The compound results in decreased methylation of promoter:
- CDKN1A (PMID 31751608)

The compound affects the expression of protein:
- GSTM3 (PMID 37047296)

The compound results in decreased expression of protein alternative form:
- ITPR1 (PMID 24073338)

The compound affects the activity of protein:
- OGG1 (PMID 29359425)

The compound results in increased methylation of promoter:
- TP53 (PMID 31751608)

Interactions in context:
- [[Chlorpyrifos co-treated with decamethrin co-treated with polymarcine co-treated with the compound] results in decreased susceptibility to Cisplatin] which results in increased expression of ABCB1 mRNA (PMID 32800223)
- [[Chlorpyrifos co-treated with decamethrin co-treated with polymarcine co-treated with the compound] results in decreased susceptibility to Cisplatin] which results in increased expression of ABCB1 protein (PMID 32800223)
- [[Chlorpyrifos co-treated with decamethrin co-treated with polymarcine co-treated with the compound] results in decreased susceptibility to Fluorouracil] which results in increased expression of ABCB1 mRNA (PMID 32800223)
- [[Chlorpyrifos co-treated with decamethrin co-treated with polymarcine co-treated with the compound] results in decreased susceptibility to Fluorouracil] which results in increased expression of ABCB1 protein (PMID 32800223)
- [[Chlorpyrifos co-treated with decamethrin co-treated with polymarcine co-treated with the compound] results in decreased susceptibility to Temozolomide] which results in increased expression of ABCB1 mRNA (PMID 32800223)
- [[Chlorpyrifos co-treated with decamethrin co-treated with polymarcine co-treated with the compound] results in decreased susceptibility to Temozolomide] which results in increased expression of ABCB1 protein (PMID 32800223)
- [[Chlorpyrifos co-treated with decamethrin co-treated with polymarcine co-treated with the compound] results in decreased susceptibility to Cisplatin] which results in increased expression of ABCC1 mRNA (PMID 32800223)
- [[Chlorpyrifos co-treated with decamethrin co-treated with polymarcine co-treated with the compound] results in decreased susceptibility to Fluorouracil] which results in increased expression of ABCC1 mRNA (PMID 32800223)
- [[Chlorpyrifos co-treated with decamethrin co-treated with polymarcine co-treated with the compound] results in decreased susceptibility to Temozolomide] which results in increased expression of ABCC1 mRNA (PMID 32800223)
- [[Chlorpyrifos co-treated with decamethrin co-treated with polymarcine co-treated with the compound] results in decreased susceptibility to Cisplatin] which results in increased expression of ABCC2 mRNA (PMID 32800223)
- [[Chlorpyrifos co-treated with decamethrin co-treated with polymarcine co-treated with the compound] results in decreased susceptibility to Fluorouracil] which results in increased expression of ABCC2 mRNA (PMID 32800223)
- [[Chlorpyrifos co-treated with decamethrin co-treated with polymarcine co-treated with the compound] results in decreased susceptibility to Temozolomide] which results in increased expression of ABCC2 mRNA (PMID 32800223)
- [[Chlorpyrifos co-treated with decamethrin co-treated with polymarcine co-treated with the compound] results in decreased susceptibility to Cisplatin] which results in increased expression of ABCG2 mRNA (PMID 32800223)
- [[Chlorpyrifos co-treated with decamethrin co-treated with polymarcine co-treated with the compound] results in decreased susceptibility to Cisplatin] which results in increased expression of ABCG2 protein (PMID 32800223)
- [[Chlorpyrifos co-treated with decamethrin co-treated with polymarcine co-treated with the compound] results in decreased susceptibility to Fluorouracil] which results in increased expression of ABCG2 mRNA (PMID 32800223)
- [[Chlorpyrifos co-treated with decamethrin co-treated with polymarcine co-treated with the compound] results in decreased susceptibility to Fluorouracil] which results in increased expression of ABCG2 protein (PMID 32800223)
- [[Chlorpyrifos co-treated with decamethrin co-treated with polymarcine co-treated with the compound] results in decreased susceptibility to Temozolomide] which results in increased expression of ABCG2 mRNA (PMID 32800223)
- [[Chlorpyrifos co-treated with decamethrin co-treated with polymarcine co-treated with the compound] results in decreased susceptibility to Temozolomide] which results in increased expression of ABCG2 protein (PMID 32800223)
- [the compound co-treated with Herbicides] results in decreased activity of AR protein (PMID 19539684)
- [[Chlorpyrifos co-treated with decamethrin co-treated with polymarcine co-treated with the compound] results in decreased susceptibility to Cisplatin] which results in decreased expression of BAX mRNA (PMID 32800223)
- [[Chlorpyrifos co-treated with decamethrin co-treated with polymarcine co-treated with the compound] results in decreased susceptibility to Cisplatin] which results in decreased expression of BAX protein (PMID 32800223)
- [[Chlorpyrifos co-treated with decamethrin co-treated with polymarcine co-treated with the compound] results in decreased susceptibility to Fluorouracil] which results in decreased expression of BAX mRNA (PMID 32800223)
- [[Chlorpyrifos co-treated with decamethrin co-treated with polymarcine co-treated with the compound] results in decreased susceptibility to Fluorouracil] which results in decreased expression of BAX protein (PMID 32800223)
- [[Chlorpyrifos co-treated with decamethrin co-treated with polymarcine co-treated with the compound] results in decreased susceptibility to Temozolomide] which results in decreased expression of BAX mRNA (PMID 32800223)
- [[Chlorpyrifos co-treated with decamethrin co-treated with polymarcine co-treated with the compound] results in decreased susceptibility to Temozolomide] which results in decreased expression of BAX protein (PMID 32800223)
- [[Chlorpyrifos co-treated with decamethrin co-treated with polymarcine co-treated with the compound] results in decreased susceptibility to Cisplatin] which results in decreased expression of BBC3 mRNA (PMID 32800223)
- [[Chlorpyrifos co-treated with decamethrin co-treated with polymarcine co-treated with the compound] results in decreased susceptibility to Fluorouracil] which results in decreased expression of BBC3 mRNA (PMID 32800223)
- [[Chlorpyrifos co-treated with decamethrin co-treated with polymarcine co-treated with the compound] results in decreased susceptibility to Temozolomide] which results in decreased expression of BBC3 mRNA (PMID 32800223)
- CYP1A1 gene SNP promotes the reaction [the compound results in decreased activity of BCHE protein] (PMID 31836050)
- [[Chlorpyrifos co-treated with decamethrin co-treated with polymarcine co-treated with the compound] results in decreased susceptibility to Cisplatin] which results in increased expression of BCL2 mRNA (PMID 32800223)
- [[Chlorpyrifos co-treated with decamethrin co-treated with polymarcine co-treated with the compound] results in decreased susceptibility to Cisplatin] which results in increased expression of BCL2 protein (PMID 32800223)
- [[Chlorpyrifos co-treated with decamethrin co-treated with polymarcine co-treated with the compound] results in decreased susceptibility to Fluorouracil] which results in increased expression of BCL2 mRNA (PMID 32800223)
- [[Chlorpyrifos co-treated with decamethrin co-treated with polymarcine co-treated with the compound] results in decreased susceptibility to Fluorouracil] which results in increased expression of BCL2 protein (PMID 32800223)
- [[Chlorpyrifos co-treated with decamethrin co-treated with polymarcine co-treated with the compound] results in decreased susceptibility to Temozolomide] which results in decreased expression of BIRC2 mRNA (PMID 32800223)
- [[Chlorpyrifos co-treated with decamethrin co-treated with polymarcine co-treated with the compound] results in decreased susceptibility to Cisplatin] which results in decreased expression of CASP3 mRNA (PMID 32800223)
- [[Chlorpyrifos co-treated with decamethrin co-treated with polymarcine co-treated with the compound] results in decreased susceptibility to Cisplatin] which results in decreased expression of CASP3 protein (PMID 32800223)
- [[Chlorpyrifos co-treated with decamethrin co-treated with polymarcine co-treated with the compound] results in decreased susceptibility to Fluorouracil] which results in decreased expression of CASP3 mRNA (PMID 32800223)
- [[Chlorpyrifos co-treated with decamethrin co-treated with polymarcine co-treated with the compound] results in decreased susceptibility to Fluorouracil] which results in decreased expression of CASP3 protein (PMID 32800223)
- [the compound co-treated with Herbicides] results in increased activity of CASP3 protein (PMID 19539684)
- [the compound co-treated with Herbicides] results in increased activity of CASP7 protein (PMID 19539684)
- [[Chlorpyrifos co-treated with decamethrin co-treated with polymarcine co-treated with the compound] results in decreased susceptibility to Temozolomide] which results in decreased expression of CASP8 mRNA (PMID 32800223)
- [[Chlorpyrifos co-treated with decamethrin co-treated with polymarcine co-treated with the compound] results in decreased susceptibility to Temozolomide] which results in decreased expression of CASP8 protein (PMID 32800223)
- U 0126 inhibits the reaction [the compound results in increased expression of CCND1 protein] (PMID 29890199)
- the compound promotes the reaction [Estradiol results in decreased expression of CXCL12 mRNA] (PMID 17984146)
- [the compound co-treated with 2,4-Dichlorophenoxyacetic Acid co-treated with mancozeb co-treated with Atrazine] results in increased expression of CXCL8 protein (PMID 37236337)
- [[Chlorpyrifos co-treated with decamethrin co-treated with polymarcine co-treated with the compound] results in decreased susceptibility to Fluorouracil] which results in decreased expression of CYCS mRNA (PMID 32800223)
- [[Chlorpyrifos co-treated with decamethrin co-treated with polymarcine co-treated with the compound] results in decreased susceptibility to Temozolomide] which results in decreased expression of CYCS mRNA (PMID 32800223)
- [the compound co-treated with Herbicides] affects the activity of CYP19A1 protein (PMID 19539684)
- [the compound co-treated with Herbicides] affects the expression of CYP19A1 mRNA (PMID 19539684)
- CYP1A1 gene SNP affects the susceptibility to the compound (PMID 31836050)
- the compound binds to [DDC protein binds to Pyridoxal Phosphate] (PMID 35151785)
- the compound promotes the reaction [Estradiol results in decreased expression of EGR1 mRNA] (PMID 17984146)
- afimoxifene inhibits the reaction [the compound results in increased expression of ESR1 protein] (PMID 29890199)
- [afimoxifene results in decreased susceptibility to the compound] which results in increased expression of ESR1 protein modified form (PMID 29890199)
- ESR1 protein results in increased susceptibility to the compound (PMID 29890199)
- Fulvestrant inhibits the reaction [the compound results in increased activity of ESR1 protein] (PMID 28711546)
- [the compound co-treated with Herbicides] results in decreased activity of ESR1 protein (PMID 19539684)
- [the compound results in increased abundance of aminomethylphosphonic acid (AMPA)] which affects the methylation of ESR1 promoter (PMID 35377194)
- [the compound co-treated with Herbicides] results in decreased activity of ESR2 protein (PMID 19539684)
- the compound binds to [GAD1 protein binds to Pyridoxal Phosphate] (PMID 35151785)
- the compound binds to [GAD2 protein binds to Pyridoxal Phosphate] (PMID 35151785)
- [the compound results in increased abundance of aminomethylphosphonic acid (AMPA)] which results in increased activity of GOT1 protein (PMID 36856429)
- [the compound results in increased abundance of aminomethylphosphonic acid (AMPA)] which results in increased activity of GPT protein (PMID 36856429)
- the compound results in increased activity of and results in increased secretion of GPT protein (PMID 35850439)
- [imidacloprid co-treated with fipronil co-treated with the compound] results in increased activity of and results in increased secretion of GPT protein (PMID 35850439)
- [[Chlorpyrifos co-treated with decamethrin co-treated with polymarcine co-treated with the compound] results in decreased susceptibility to Cisplatin] which results in increased expression of GSTM1 mRNA (PMID 32800223)
- [[Chlorpyrifos co-treated with decamethrin co-treated with polymarcine co-treated with the compound] results in decreased susceptibility to Fluorouracil] which results in increased expression of GSTM1 mRNA (PMID 32800223)
- [[Chlorpyrifos co-treated with decamethrin co-treated with polymarcine co-treated with the compound] results in decreased susceptibility to Temozolomide] which results in increased expression of GSTM1 mRNA (PMID 32800223)
- the compound binds to [HDC protein binds to Pyridoxal Phosphate] (PMID 35151785)
- afimoxifene inhibits the reaction [the compound results in increased expression of KDR protein] (PMID 29890199)
- afimoxifene inhibits the reaction [the compound results in increased phosphorylation of MAPK1 protein] (PMID 29890199)
- U 0126 inhibits the reaction [the compound results in increased phosphorylation of MAPK1 protein] (PMID 29890199)
- afimoxifene inhibits the reaction [the compound results in increased phosphorylation of MAPK3 protein] (PMID 29890199)
- U 0126 inhibits the reaction [the compound results in increased phosphorylation of MAPK3 protein] (PMID 29890199)
- [[Chlorpyrifos co-treated with decamethrin co-treated with polymarcine co-treated with the compound] results in decreased susceptibility to Cisplatin] which results in increased expression of MVP mRNA (PMID 32800223)
- [[Chlorpyrifos co-treated with decamethrin co-treated with polymarcine co-treated with the compound] results in decreased susceptibility to Fluorouracil] which results in increased expression of MVP mRNA (PMID 32800223)
- [[Chlorpyrifos co-treated with decamethrin co-treated with polymarcine co-treated with the compound] results in decreased susceptibility to Temozolomide] which results in increased expression of MVP mRNA (PMID 32800223)
- [afimoxifene results in decreased susceptibility to the compound] which results in decreased expression of PCNA protein (PMID 29890199)
- [U 0126 results in decreased susceptibility to the compound] which results in decreased expression of PCNA protein (PMID 29890199)
- [[Chlorpyrifos co-treated with decamethrin co-treated with polymarcine co-treated with the compound] results in decreased susceptibility to Temozolomide] which results in decreased expression of PMAIP1 mRNA (PMID 32800223)
- [the compound results in increased abundance of aminomethylphosphonic acid (AMPA)] which affects the methylation of RNF39 promoter (PMID 35377194)
- [[Chlorpyrifos co-treated with decamethrin co-treated with polymarcine co-treated with the compound] results in decreased susceptibility to Temozolomide] which results in decreased expression of TNF mRNA (PMID 32800223)
- [[Chlorpyrifos co-treated with decamethrin co-treated with polymarcine co-treated with the compound] results in decreased susceptibility to Fluorouracil] which results in decreased expression of TNFRSF10A mRNA (PMID 32800223)
- [[Chlorpyrifos co-treated with decamethrin co-treated with polymarcine co-treated with the compound] results in decreased susceptibility to Temozolomide] which results in decreased expression of TNFRSF10A mRNA (PMID 32800223)
- [[Chlorpyrifos co-treated with decamethrin co-treated with polymarcine co-treated with the compound] results in decreased susceptibility to Cisplatin] which results in decreased expression of TNFRSF10B mRNA (PMID 32800223)
- [[Chlorpyrifos co-treated with decamethrin co-treated with polymarcine co-treated with the compound] results in decreased susceptibility to Fluorouracil] which results in decreased expression of TNFRSF10B mRNA (PMID 32800223)
- [[Chlorpyrifos co-treated with decamethrin co-treated with polymarcine co-treated with the compound] results in decreased susceptibility to Temozolomide] which results in decreased expression of TNFRSF10B mRNA (PMID 32800223)
- [[Chlorpyrifos co-treated with decamethrin co-treated with polymarcine co-treated with the compound] results in decreased susceptibility to Cisplatin] which results in decreased expression of TP53 mRNA (PMID 32800223)
- [[Chlorpyrifos co-treated with decamethrin co-treated with polymarcine co-treated with the compound] results in decreased susceptibility to Fluorouracil] which results in decreased expression of TP53 mRNA (PMID 32800223)
- [[Chlorpyrifos co-treated with decamethrin co-treated with polymarcine co-treated with the compound] results in decreased susceptibility to Temozolomide] which results in decreased expression of TP53 mRNA (PMID 32800223)
- [the compound results in increased abundance of aminomethylphosphonic acid (AMPA)] which affects the methylation of TRIM31 promoter (PMID 35377194)
- [the compound results in increased abundance of aminomethylphosphonic acid (AMPA)] which affects the methylation of UBE2W gene (PMID 35377194)
- [[Chlorpyrifos co-treated with decamethrin co-treated with polymarcine co-treated with the compound] results in decreased susceptibility to Fluorouracil] which results in increased expression of XIAP mRNA (PMID 32800223)

Effects on cell and tissue processes:
- the compound results in decreased actin cytoskeleton organization, in Intestines, Caco-2 Cells (PMID 15683179)
- the compound results in increased apoptotic chromosome condensation, in Human Umbilical Vein Endothelial Cells, Mitochondria (PMID 19105591)
- the compound results in increased apoptotic chromosome condensation, in HEK293 Cells, Mitochondria (PMID 19105591)
- the compound results in increased apoptotic chromosome condensation, in Placenta, Cell Line, Mitochondria (PMID 19105591)
- the compound results in increased apoptotic process, in Breast, Cell Line, Tumor (PMID 35457321)
- the compound affects ATP metabolic process, in MCF-7 Cells, Intracellular Space (PMID 35457321)
- [the compound affects ATP metabolic process] which results in decreased abundance of the compound, in MCF-7 Cells, Intracellular Space (PMID 35457321)
- the compound results in increased cell death, in Neurons, Cell Line, Tumor (PMID 31874349)
- the compound results in increased cell migration, in Trophoblasts, Cell Line, Transformed (PMID 38763501)
- the compound affects cell population proliferation, in Prostate, Cell Line, Transformed (PMID 37047296)
- the compound results in decreased cell population proliferation, in Breast, Cell Line, Tumor (PMID 35457321)
- the compound results in decreased cell population proliferation, in MCF-7 Cells (PMID 35457321)
- the compound results in increased cell population proliferation, in Hep G2 Cells (PMID 36625791)
- 1,2-bis(2-aminophenoxy)ethane N,N,N',N'-tetraacetic acid acetoxymethyl ester inhibits the reaction [[the compound affects cellular calcium ion homeostasis] which results in increased abundance of Calcium], in Kidney Tubules, Proximal, Cell Line (PMID 30907447)

Compound: Glyphosate (MeSH D000097797)
